2,3,5,4'-tetrahydroxystilbene 2-O-glucopyranoside
Rattus norvegicus, Comparative Toxicogenomics Database, MeSH C093026

Interactions in context:
- 2,3,5,4'-tetrahydroxystilbene 2-O-glucopyranoside inhibits the reaction [Doxorubicin results in increased expression of BAX protein] (PMID 19890356)
- 2,3,5,4'-tetrahydroxystilbene 2-O-glucopyranoside promotes the reaction [Doxorubicin results in increased expression of BCL2 protein] (PMID 19890356)
- 2,3,5,4'-tetrahydroxystilbene 2-O-glucopyranoside inhibits the reaction [Doxorubicin results in increased activity of and results in increased cleavage of CASP3 protein] (PMID 19890356)

Effects on cell and tissue processes:
- 2,3,5,4'-tetrahydroxystilbene 2-O-glucopyranoside inhibits the reaction [1-Methyl-4-phenylpyridinium affects positive regulation of apoptotic process], in PC12 Cells (PMID 23911879)
- 2,3,5,4'-tetrahydroxystilbene 2-O-glucopyranoside affects positive regulation of phosphatidylinositol 3-kinase signaling, in PC12 Cells (PMID 23911879)
- 2,3,5,4'-tetrahydroxystilbene 2-O-glucopyranoside affects positive regulation of protein kinase B signaling, in PC12 Cells (PMID 23911879)
